A KEGG ortholog group

Name of this ortholog: COX3 mRNA-specific translational activator PET494
KEGG ortholog K17670
Symbol: PET494

[Genes in model organisms]
  Saccharomyces cerevisiae (budding yeast): PET494
